Ramentaceone
KEGG compound C10398
Also called: 7-Methyljuglone

Properties
  Formula: C11H8O3
  Exact mass: 188.0473
  Mol weight: 188.18

Classification
  Phytochemical compounds > Others > Naphthoquinones > alpha-Naphthoquinones

Cross-references
  CAS: 14787-38-3
  PubChem: 12584
  ChEBI: 8773
  KNApSAcK: C00002859
  J-GLOBAL: J8.522G
